L-kynurenine degradation in Shewanella woodyi (strain ATCC 51908 / MS32)

Class: Amino-acid degradation

Sub-pathway: L-alanine and anthranilate from L-kynurenine
Step 1 of 1: Kynureninase, gene kynU (Swoo_1405), UniProt B1KJM4, EC 3.7.1.3
  L-kynurenine + H2O = anthranilate + L-alanine + H(+) [RHEA:16813]
  3-hydroxy-L-kynurenine + H2O = 3-hydroxyanthranilate + L-alanine + H(+) [RHEA:25143]
  Cofactors: pyridoxal 5'-phosphate
  Function: Catalyzes the cleavage of L-kynurenine (L-Kyn) and L-3-hydroxykynurenine (L-3OHKyn) into anthranilic acid (AA) and 3-hydroxyanthranilic acid (3-OHAA), respectively.
  Evidence for the pathway: by sequence model
